# FGFBP1 (fibroblast growth factor binding protein 1)

Organism: Bos taurus
Source: PhosphoSitePlus regulatory sites

Modified sites with a known effect (1):
- S36 phosphorylation: NRRGSKAsADESLAL | domain FGF-BP1 | function: molecular association, regulation | protein binding: FGF1 (disrupted) | PMID 17560725

UniProt: Q9MZ06
